MNXR155484: Diacylglycerol acylhydrolase (22:6(4Z,7Z,10Z,13Z,16Z,19Z)/14:0)

Reaction: 1,2-Diacyl-sn-glycerol(22:6(4Z,7Z,10Z,13Z,16Z,19Z)/14:0) + H2O = 1-acylglycerol (22:6(4Z,7Z,10Z,13Z,16Z,19Z)) + tetradecanoate
Not balanced or not checked.
Compounds:
- 1,2-Diacyl-sn-glycerol(22:6(4Z,7Z,10Z,13Z,16Z,19Z)/14:0) (MNXM1091576; biggM:12dgr226n3140)
- H2O (WATER; mnx:WATER), H2O, charge 0, SMILES [H]O[H]
- 1-acylglycerol (22:6(4Z,7Z,10Z,13Z,16Z,19Z)) (MNXM1093337; biggM:mag226n3)
- tetradecanoate (MNXM314; chebi:30807), C14H27O2, charge -1, SMILES CCCCCCCCCCCCCC(=O)[O-]

The same reaction in each source database:
- BiGG DAGAH_DHA_MYRS_c (Diacylglycerol acylhydrolase (22:6(4Z,7Z,10Z,13Z,16Z,19Z)/14:0)): H+ + Tetradecanoate (n-C14:0) + 1-acylglycerol (22:6(4Z,7Z,10Z,13Z,16Z,19Z)) = H2O H2O + 1,2-Diacyl-sn-glycerol(22:6(4Z,7Z,10Z,13Z,16Z,19Z)/14:0)
